Carbon fixation in photosynthetic organisms and Citrate cycle (TCA cycle) and Glycolysis / Gluconeogenesis and Pyruvate metabolism in Kluyveromyces lactis NRRL Y-1140
Subsystem of OptFlux repository model iOD907, a genome-scale metabolic model of Kluyveromyces lactis NRRL Y-1140. It holds 1 reaction and 1 gene.

1. R00341 C3 (ATP+Oxaloacetate=>ADP+Phosphoenolpyruvate+CO2), EC 4.1.1.49
   C00002 ATP + C00036 Oxaloacetate → C00074 Phosphoenolpyruvate + C00011 CO2 + C00008 ADP  (cytoplasmic)
   Genes: PCK1_KLLA0A00484g